Regulon: YjdR regulon
Organism: Streptococcus pyogenes M1 GAS
Source: RegPrecise 3
Regulator type: Transcription factor
Size: 3 genes in 1 operons
Method: comparative genomics reconstruction; positions are relative to the first gene's start codon
Biological process: Multidrug resistance
Regulator family: MarR
Regulator locus tag: SPy0228
Regulog: YjdR - Streptococcaceae

Regulated operons:
- yjdR-ydaG-ydbA. Site: ATAGTTATCTAGAGAACTAA at -282 (score 6.4). Genes: yjdR (SPy0228): Predicted multidrug resistance transcriptional regulator, MarR family; ydaG (SPy0229): Predicted ABC multidrug transporter, ATP-binding and permease protein; ydbA (SPy0230): Predicted ABC multidrug transporter, ATP-binding and permease protein.
